bisphenol A
Anolis carolinensis, Comparative Toxicogenomics Database, MeSH C006780

Bisphenol A binds to protein:
- ESR1 (PMID 11162928)
